Insights into the Molecular Mechanisms of the Anti-Atherogenic Actions of Flavonoids in Normal and Obese Mice
Insights into the Molecular Mechanisms of the Anti-Atherogenic Actions of Flavonoids in Normal and Obese Mice. Elena V. Shabrova, et al. PLoS One. 2011;6(10):e24634. PMC3189911, F7

A, activation of AMPK pathway in muscle of HFDC mice. Adiponectin/AdipR1 signaling in muscle activates the AMPK pathway, resulting in elevated transcriptional activity of PGC-1α and PPARα, and consequently increased expression of their target genes. B, molecular mechanisms underlying the anti-atherogenic effects of flavonoids are different in normal and obese mice.

Possible Homo sapiens genes, matched automatically to the figure's text: PRKAA1, PPARA, PRKAB1, PRKAG3, PRKAA2, PRKAG2, PPARGC1A, PRKAG1, PRKAB2, LPL
